Automatic matches of the figure's words to Homo sapiens gene names (unchecked): NOX4, PTEN, RAC1, MMP2, MMP9, ZEB2, ZEB1

Caption: ROS promote EMT, cell migration and cell invasion via multiple mechanisms. Cell signaling pathways stimulated by ROS to promote EMT (1), cell migration (2), and cell invasion (3). As the tumor cells undergo an EMT (pink to green), their morphology changes and they become less adherent to neighboring cells. During an EMT (1), the tumor cells acquire enhanced migratory (2) and invasive capabilities (3) for movement away from the primary tumor and intravasation into the bloodstream. ROS can directly and indirectly regulate TGF-β, NF-κB, and HIF-1α. ROS directly regulate TGF-β by activating its latent form or indirectly by inducing its mRNA and protein expression via signaling pathways such as NF-κB. Directly, nuclear ROS can modify NF-κB subunits and reduce their ability to bind DNA, or ROS can indirectly activate the NF-κB pathway by upstream IKK complex oxidation or via phosphatase inhibition, resulting in prolonged pathway activation. ROS directly regulate HIF-1α via inhibition of PHD activity or via post-translational modification that prevents HIF-1α degradation. ROS can also indirectly regulate HIF-1α via activation of signaling pathways such as PI3K/Akt and MAPK/ERK or via NOX enzymes in a positive feedback loop. ROS directly regulate PTPs (PTEN, PTP1B, SHP2) via active-site cysteine oxidation. NOX4 is considered constitutively active, so it produces ROS without stimuli. NOX4-derived ROS can lead to increased mitochondrial ROS and activate signaling pathways, such as PI3K/AKT or NF-κB, which, in turn, can further upregulate NOX4 expression, creating a self-perpetuating cycle. Created in BioRender. Ju, J.A. (2026) https://BioRender.com/c2448457 (accessed on 25 March 2026)
Paper: The Pro-Metastatic Roles of ROS. Darin E. Gilchrist, et al. Antioxidants (Basel). 2026 May;15(5). PMC13203640, F4
Pathway figure: ROS promote EMT, cell migration and cell invasion via multiple mechanisms
